Pathway figure: Model of CLV1 and KAPP Action
Paper: A possible role for kinase-associated protein phosphatase in the Arabidopsis CLAVATA1 signaling pathway. Robert W. Williams, et al. Proc Natl Acad Sci U S A. 1997 Sep 16;94(19):10467-10472. PMC23386, F5

Caption: Model of CLV1 and KAPP Action. The model predicts that CLV1, upon binding a peptide ligand, dimerizes and allows intermolecular phosphorylation of the cytoplasmic kinase domains. The activated receptor then binds and phosphorylates KAPP. The KAPP protein may then modify the CLV1 signal by directly dephosphorylating CLV1. The CLV1 kinase domain probably interacts with other positively acting components (X), which may or may not be dephosphorylated by KAPP. Based on epistasis analysis, WUS may function downstream of CLV1 to promote cell divisions. SHOOTMERISTEMLESS may function independently but competitively with the CLV1 signaling pathway to promote cell division ().
